EP400 (Homo sapiens): relations recorded in Comparative Toxicogenomics Database
This database curates links between chemicals and genes. Its gene-to-gene pairs are inferred by rule, often only because both genes are linked to the same chemical, so the cited papers may not show a direct effect.

EP400 has its expression controlled by INS [PMID 28628672]; TP53 [PMID 15016801].
EP400 has its state changed by AQP7 [PMID 11972053, 32406909]; AQP9 [PMID 11972053, 19341753, 32406909]; AS3MT [PMID 28537708, 32406909]; CTSL [PMID 23968587, 32406909]; GSTO1 [PMID 16930657, 32406909]; PNP [PMID 12928150, 19248796, 32406909]; SLCO1B1 [PMID 16479312, 32406909].
EP400 is affected by 17beta-estradiol [PMID 31614463]; 3-isobutyl-1-methyl-7H-xanthine [PMID 28628672]; 4,4'-sulfonyldiphenol [PMID 28628672]; 5-fluorouracil; FR900359 [PMID 37730182]; Lactic Acid [PMID 30851411]; acrolein [PMID 32699268, 32845096]; aflatoxin B1 [PMID 30157460]; alpha-pinene [PMID 32699268]; aristolochic acid A [PMID 33212167]; arsenite(3-) [PMID 32406909]; benzo[a]pyrene [PMID 26238291, 27901495]; benzo[e]pyrene [PMID 30157460]; bisphenol A [PMID 28628672, 31601247]; bisphenol F [PMID 28628672]; butanal [PMID 26079696]; cadmium atom [PMID 35301059]; cadmium dichloride [PMID 25596134]; caffeine [PMID 35688186]; chloroacetaldehyde [PMID 25596134]; cidofovir anhydrous [PMID 25596134]; cisplatin [PMID 25596134]; clodronic acid [PMID 25596134]; cobalt dichloride [PMID 19320972]; copper(II) sulfate [PMID 19549813].
EP400 is affected by coumarin [PMID 35688186]; cyclosporin A [PMID 27989131]; dexamethasone [PMID 28628672]; dicrotophos [PMID 28302478]; dioxygen [PMID 25596134]; formaldehyde [PMID 23649840]; ifosfamide [PMID 25596134]; indometacin [PMID 28628672]; methapyrilene [PMID 30157460]; methylmercury chloride [PMID 28001369]; ozone [PMID 32699268, 32845096]; quercetin [PMID 35688186]; sodium arsenite [PMID 29319823]; sunitinib [PMID 31533062]; thimerosal [PMID 27188386]; torcetrapib [PMID 23228038]; volatile organic compound [PMID 32699268]; vorinostat [PMID 27188386]; zoledronic acid [PMID 25596134].
EP400 is in a complex with G3BP1.